LAMTOR3: innate immunity interactions
Curated in InnateDB. Organism: Homo sapiens.

LAMTOR3 interacts with ELAVL1 (physical association; LAMTOR3 rna). anti bait coimmunoprecipitation, epithelial cell, cervical cancer cell line, PMID 19322201
MAPK1 interacts with LAMTOR3 (physical association). pull down, PMID 11266467